A compound

Properties
* Formula: C10H9NO4
* Exact mass: 207.0532
* Mol weight: 207.18

Reactions
* L-Kynurenine + 2-Oxoglutarate <=> this compound + L-Glutamate (R01956, EC 2.6.1.7)
* L-Kynurenine + Glyoxylate <=> this compound + Glycine (R01957, EC 2.6.1.63)
* this compound <=> 4-Hydroxy-2-quinolinecarboxylic acid + H2O (R03445, EC 2.6.1.63, 2.6.1.7)

Pathways
* Tryptophan metabolism (map00380)
* Metabolic pathways (map01100)

Name of this compound: 4-(2-Aminophenyl)-2,4-dioxobutanoate
KEGG compound C01252

Cross-references
* PubChem: 4472
* ChEBI: 17442
* PDB-CCD: 3EE[PDBj]
* J-GLOBAL: J1.771.656E
